cmasb (ZFIN:ZDB-GENE-120427-1)
GO-CAM causal activity model. Organism: Danio rerio.

Annotated activities:
- cmasb has N-acylneuraminate cytidylyltransferase activity [direct assay: PMID 22351762]
Other statements:
- cmasb (located in cytoplasm) [direct assay: PMID 22351762]